Organism: Homo sapiens

Receptors in cell-cell communication lists:
1. HTR1A (5-hydroxytryptamine receptor 1A): listed by OmniPath ligrecextra; PMID 23328530
2. HTR1B (5-hydroxytryptamine receptor 1B): listed by OmniPath ligrecextra; PMID 23328530
3. HTR1D (5-hydroxytryptamine receptor 1D): listed by OmniPath ligrecextra; PMID 23328530
4. HTR1E (5-hydroxytryptamine receptor 1E): listed by OmniPath ligrecextra; PMID 23328530
5. HTR1F (5-hydroxytryptamine receptor 1F): listed by OmniPath ligrecextra; PMID 23328530
6. HTR2A (5-hydroxytryptamine receptor 2A): listed by OmniPath ligrecextra; PMID 23328530
7. HTR2B (5-hydroxytryptamine receptor 2B): listed by OmniPath ligrecextra; PMID 23328530
8. HTR2C (5-hydroxytryptamine receptor 2C): listed by OmniPath ligrecextra; PMID 23328530
9. HTR3A+HTR3B+HTR3C+HTR3D: listed by OmniPath ligrecextra
10. HTR4 (5-hydroxytryptamine receptor 4): listed by OmniPath ligrecextra; PMID 23328530
11. HTR5A (5-hydroxytryptamine receptor 5A): listed by OmniPath ligrecextra; PMID 23328530
12. HTR6 (5-hydroxytryptamine receptor 6): listed by OmniPath ligrecextra; PMID 23328530
13. HTR7 (5-hydroxytryptamine receptor 7): listed by OmniPath ligrecextra; PMID 23328530

Ligand: SLC6A4+TPH2